SYT5 (synaptotagmin V)
Signalling relations curated in SPIKE. Organism: Homo sapiens.

Interacts with: RAB1A (IP) [PMID 16169070]